Ornipressin (INN)
KEGG drug D07227
Also called: POR 8 Sandoz (TN)

[Properties]
  Formula: C45H63N13O12S2
  Exact mass: 1041.4161
  Mol weight: 1042.20

[Efficacy]
  Vasoconstrictor, Arginine vasopressin receptor agonist

[Targets]
  AVPR1
  AVPR2

[Pathways of the targets]
  Calcium signaling pathway (hsa04020)
  Neuroactive ligand-receptor interaction (hsa04080)
  Vascular smooth muscle contraction (hsa04270)
  Vasopressin-regulated water reabsorption (hsa04962)

[Interactions]
  DDI search

[Class]
  Cardiovascular agent
  DG01952  Vasopressin analog

[Classification]
  Anatomical Therapeutic Chemical (ATC) classification > H SYSTEMIC HORMONAL PREPARATIONS, EXCL. SEX HORMONES AND INSULINS > H01 PITUITARY AND HYPOTHALAMIC HORMONES AND ANALOGUES > H01B POSTERIOR PITUITARY LOBE HORMONES > H01BA Vasopressin and analogues > H01BA05 Ornipressin
  Drug groups > Cardiovascular agent > DG01952  Vasopressin analog
  Target-based classification of drugs > G Protein-coupled receptors > Rhodopsin family > Vasopressin > AVPR1
  Target-based classification of drugs > G Protein-coupled receptors > Rhodopsin family > Vasopressin > AVPR2

[Comment]
  ATC code: H01BA05

[Cross-references]
  CAS: 3397-23-7
  PubChem: 51091565
  LigandBox: D07227
  NIKKAJI: J9.858B
